ModE regulon
Shewanella oneidensis MR-1, RegPrecise 3

Biological process: Molybdopterin biosynthesis; Molybdenum homeostasis
Effector: Molybdate
Regulator family: ModE
Regulator locus tag: SO_3862
Regulog: ModE - Shewanellaceae
Regulator type: Transcription factor
Regulation mode: repressor
Size: 4 genes in 2 operons
Method: comparative genomics reconstruction; positions are relative to the first gene's start codon

Regulated operons:
Operon modE
  Site: ATCGATATATACCAATCTATATATCGAG at -178 (score 5.9)
  modE (SO_3862): Molybdate-responsive transcriptional regulator ModE
Operon modA2-modB2-modC2
  Site: CTCGATATATAGATTGGTATATATCGAT at -73 (score 5.9)
  modA2 (SO_3863): Molybdenum ABC transporter, periplasmic molybdenum-binding protein ModA (TC 3.A.1.8.1)
  modB2 (SO_3864): Molybdenum transport system permease protein ModB (TC 3.A.1.8.1)
  modC2 (SO_3865): Molybdenum transport ATP-binding protein ModC (TC 3.A.1.8.1)
